# hsa-miR-873-5p

Organism: Mus musculus
Source: miRTarBase
Content: experimentally tested microRNA to target interactions; genes are those of the organism named

Weak evidence from HITS-CLIP聽, PMID 24038734 (1):
Hmox1
